# Alpha-ketoglutarate-dependent dioxygenase alkB homolog 2 (gene ALKBH2, UniProt Q58DM4, BMDBP00679)

Organism: Bos taurus
Type: enzyme
EC: 1.14.11.33
General function: Replication, recombination and repair
Specific function: Dioxygenase that repairs alkylated DNA and RNA containing 1-methyladenine and 3-methylcytosine by oxidative demethylation. Can also repair alkylated DNA containing 1-ethenoadenine (in vitro). Has strong preference for double-stranded DNA. Has low efficiency with single-stranded substrates. Requires molecular oxygen, alpha-ketoglutarate and iron (By similarity).

## Associated metabolites
Iron